A drug

Properties:
Formula: C6496H10000N1704O2038S44
Exact mass: 145895.8956
Mol weight: 145986.04
Type: Peptide Monoclonal antibody
Sequence: (Heavy chain) QVQLVQSGAE VKKPGSSVKV SCKASGGTFS YYWIEWVRQA PGQGLEWMGE ILPGSGTTNP NEKFKGRVTI TADESTSTAY MELSSLRSED TAVYYCARAD YYGSDYVKFD YWGQGTLVTV SSASTKGPSV FPLAPSSKST SGGTAALGCL VKDYFPEPVT VSWNSGALTS GVHTFPAVLQ SSGLYSLSSV VTVPSSSLGT QTYICNVNHK PSNTKVDKRV EPKSCDKTHT CPPCPAPELL GGPSVFLFPP KPKDTLMISR TPEVTCVVVD VSHEDPEVKF NWYVDGVEVH NAKTKPREEQ YNSTYRVVSV LTVLHQDWLN GKEYKCKVSN KALPAPIEKT ISKAKGQPRE PQVYTLPPSR EEMTKNQVSL TCLVKGFYPS DIAVEWESNG QPENNYKTTP PVLDSDGSFF LYSKLTVDKS RWQQGNVFSC SVMHEALHNH YTQKSLSLSP GK (Light chain) DIQMTQSPSS LSASVGDRVT ITCKASQHVI THVTWYQQKP GKAPKLLIYG TSYSYSGVPS RFSGSGSGTD FTLTISSLQP EDFATYYCQQ FYEYPLTFGG GTKVEIKRTV AAPSVFIFPP SDEQLKSGTA SVVCLLNNFY PREAKVQWKV DNALQSGNSQ ESVTEQDSKD STYSLSSTLT LSKADYEKHK VYACEVTHQG LSSPVTKSFN RGEC (Disulfide bridge: H22-H96, H149-H205, H266-H326, H372-H430, H231-H'231, 234-H'234, L23-L88, L134-L194, H225-L214)

Efficacy:
Antiasthmatic, Anti-IL-9 antibody

Targets:
IL9

Pathways of the targets:
Cytokine-cytokine receptor interaction (hsa04060)
JAK-STAT signaling pathway (hsa04630)
Asthma (hsa05310)

Class:
Immunological agent
DG02019  Interleukin inhibitor

Name of this drug: Enokizumab (USAN/INN)
KEGG drug D09897

Classification:
Drug groups > Immunological agent > DG02019  Interleukin inhibitor
Target-based classification of drugs > Cytokines and receptors > Cytokines > Interleukins > IL9

Cross-references:
CAS: 909875-08-7
PubChem: 124490610
